Reaction catalysed:
- 3-deoxy-alpha-D-manno-2-octulosonate-8-phosphate + H2O = 3-deoxy-alpha-D-manno-oct-2-ulosonate + phosphate
Rhea reactions: 3-deoxy-alpha-D-manno-2-octulosonate-8-phosphate + H2O = 3-deoxy-alpha-D-manno-oct-2-ulosonate + phosphate (RHEA:11500)
Cofactors recorded on its proteins: Mg(2+) (9), Co(2+) (1)
Pathways recorded on its proteins:
- Carbohydrate biosynthesis; 3-deoxy-D-manno-octulosonate biosynthesis; 3-deoxy-D-manno-octulosonate from D-ribulose 5-phosphate (8)
- Bacterial outer membrane biogenesis; lipopolysaccharide biosynthesis (8)

Swiss-Prot proteins (9 in 9 organisms):
- Escherichia coli (strain B / BL21-DE3): kdsC (A0A140N5J7)
- Escherichia coli (strain K12): kdsC (P0ABZ4)
- Escherichia coli O157:H7: kdsC (P0ABZ5)
- Escherichia coli O6:H1 (strain CFT073 / ATCC 700928 / UPEC): kdsC (P67653)
- Haemophilus influenzae (strain ATCC 51907 / DSM 11121 / KW20 / Rd): HI_1679 (P45314)
- Salmonella typhi: kdsC (Q8Z3G5)
- Salmonella typhimurium (strain LT2 / SGSC1412 / ATCC 700720): kdsC (Q8ZLS0)
- Shigella flexneri: kdsC (P67654)
- Yersinia pestis: kdsC (Q8ZB47)

This is EC 3.1.3.45, 3-deoxy-manno-octulosonate-8-phosphatase.
Class: Hydrolases (EC 3.-.-.-) > Acting on ester bonds (EC 3.1.-.-) > Phosphoric monoester hydrolases (EC 3.1.3.-)
